LARP7 (La ribonucleoprotein domain family, member 7)
Signalling relations curated in SPIKE. Organism: Homo sapiens.

Upstream: ATM regulates (effect not stated) LARP7 by phosphorylation. Homolog of Mice gene Larp7 ID 28036 [Matsuoka 2007, PMID 17525332]
Interacts with: HEXIM1 [PMID 18483487]; CDK9 [PMID 18483487]